Organism: Methylibium petroleiphilum (strain ATCC BAA-1232 / LMG 22953 / PM1)

Sub-pathway: isopentenyl diphosphate from 1-deoxy-D-xylulose 5-phosphate
Step 3 of 6: 4-diphosphocytidyl-2-C-methyl-D-erythritol kinase, gene ispE (Mpe_A3230), UniProt A2SKU4, EC 2.7.1.148
  4-CDP-2-C-methyl-D-erythritol + ATP = 4-CDP-2-C-methyl-D-erythritol 2-phosphate + ADP + H(+) [RHEA:18437]
  Evidence for the pathway: by sequence model
Step 6 of 6: 4-hydroxy-3-methylbut-2-enyl diphosphate reductase, gene ispH (Mpe_A2693), UniProt A2SJA8, EC 1.17.7.4
  isopentenyl diphosphate + 2 oxidized [2Fe-2S]-[ferredoxin] + H2O = (2E)-4-hydroxy-3-methylbut-2-enyl diphosphate + 2 reduced [2Fe-2S]-[ferredoxin] + 2 H(+) [RHEA:24488]
  dimethylallyl diphosphate + 2 oxidized [2Fe-2S]-[ferredoxin] + H2O = (2E)-4-hydroxy-3-methylbut-2-enyl diphosphate + 2 reduced [2Fe-2S]-[ferredoxin] + 2 H(+) [RHEA:24825]
  Cofactors: [4Fe-4S] cluster
  Function: Catalyzes the conversion of 1-hydroxy-2-methyl-2-(E)-butenyl 4-diphosphate (HMBPP) into a mixture of isopentenyl diphosphate (IPP) and dimethylallyl diphosphate (DMAPP). Acts in the terminal step of the DOXP/MEP pathway for isoprenoid precursor biosynthesis.
  Evidence for the pathway: by sequence model

Pathway: isopentenyl diphosphate biosynthesis via DXP pathway (isoprenoid biosynthesis) in Methylibium petroleiphilum (strain ATCC BAA-1232 / LMG 22953 / PM1).
